Reactions and enzymes of one metabolic pathway
1. ATP + UDP-N-acetyl-alpha-D-muramoyl-L-alanyl-D-glutamate + meso-2,6-diaminoheptanedioate = ADP + phosphate + UDP-N-acetyl-alpha-D-muramoyl-L-alanyl-gamma-D-glutamyl-meso-2,6-diaminoheptanedioate
   enzyme: UDP-N-acetylmuramoyl-L-alanyl-D-glutamate-2,6-diaminopimelate ligase (EC 6.3.2.13) [Escherichia coli K-12 murE; Bacillus subtilis subsp. subtilis str. 168 murE]
   note: natural substrates
   ids: KEGG R02788; MetaCyc UDP-NACMURALGLDAPLIG-RXN; SABIO-RK 2662; BRENDA BR105,BS369028
2. meso-2,6-Diaminoheptanedioate = L-lysine + CO2
   enzyme: diaminopimelate decarboxylase (EC 4.1.1.20) [Escherichia coli K-12 lysA; Arabidopsis thaliana LYSA1, LYSA2; Bacillus subtilis subsp. subtilis str. 168 lysA]
   note: natural substrates
   ids: KEGG R00451; MetaCyc DIAMINOPIMDECARB-RXN; SABIO-RK 890; BRENDA BR281,BS390203,BS416933
3. meso-2,6-diaminoheptanedioate + H2O + NADP+ = L-2-amino-6-oxoheptanedioate + NH3 + NADPH + H+
   enzyme: diaminopimelate dehydrogenase (EC 1.4.1.16)
   note: natural substrates
   ids: KEGG R02755; MetaCyc DIAMINOPIMELATE-DEHYDROGENASE-RXN; BRENDA BR36864
4. N-acetyl-LL-2,6-diaminoheptanedioate + H2O = acetate + LL-2,6-diaminoheptanedioate
   enzyme: N-acetyldiaminopimelate deacetylase (EC 3.5.1.47) [Bacillus subtilis subsp. subtilis str. 168 ykuR]
   note: natural substrates
   ids: KEGG R02733; MetaCyc N-ACETYLDIAMINOPIMELATE-DEACETYLASE-RXN; BRENDA BR19248,BS116335
5. L-homoserine + NADP+ = L-aspartate 4-semialdehyde + NADPH + H+
   enzyme: homoserine dehydrogenase (EC 1.1.1.3) [Saccharomyces cerevisiae S288C HOM6; Escherichia coli K-12 thrA, metL; Arabidopsis thaliana AKHSDH1, AKHSDH2; Bacillus subtilis subsp. subtilis str. 168 hom]
   note: NAD+ (see R01773); natural substrates
   ids: KEGG R01775; MetaCyc HOMOSERDEHYDROG-RXN; SABIO-RK 1868; BRENDA BR26051
6. L-homoserine + NAD+ = L-aspartate 4-semialdehyde + NADH + H+
   enzyme: homoserine dehydrogenase (EC 1.1.1.3) [Saccharomyces cerevisiae S288C HOM6; Escherichia coli K-12 thrA, metL; Arabidopsis thaliana AKHSDH1, AKHSDH2; Bacillus subtilis subsp. subtilis str. 168 hom]
   note: NADP+ (see R01775); natural substrates
   ids: KEGG R01773; MetaCyc HOMOSERDEHYDROG-RXN_WOP; BRENDA BR26051_WOP
7. N-succinyl-LL-2,6-diaminoheptanedioate + H2O = succinate + LL-2,6-diaminoheptanedioate
   enzyme: succinyl-diaminopimelate desuccinylase (EC 3.5.1.18) [Escherichia coli K-12 dapE]
   note: natural substrates
   ids: KEGG R02734; MetaCyc SUCCDIAMINOPIMDESUCC-RXN; SABIO-RK 2621; BRENDA BR26098,BS414993
8. N6-(L-1,3-dicarboxypropyl)-L-lysine + NAD+ + H2O = L-lysine + 2-oxoglutarate + NADH + H+
   enzyme: saccharopine dehydrogenase (NAD+, L-lysine-forming) (EC 1.5.1.7) [Saccharomyces cerevisiae S288C LYS1]; saccharopine dehydrogenase (NADP+, L-lysine-forming) (EC 1.5.1.8) [Homo sapiens AASS; Mus musculus Aass; Arabidopsis thaliana LKR/SDH]
   note: natural substrates
   ids: KEGG R00715; MetaCyc 1.5.1.7-RXN; SABIO-RK 1087; BRENDA BR37179
9. N6-(L-1,3-dicarboxypropyl)-L-lysine + NADP+ + H2O = L-glutamate + (S)-2-amino-6-oxohexanoate + NADPH + H+
   enzyme: saccharopine dehydrogenase (NADP+, L-glutamate-forming) (EC 1.5.1.10) [Saccharomyces cerevisiae S288C LYS9]
   note: natural substrates
   ids: KEGG R02315; MetaCyc RXN3O-127; BRENDA BR40355,BS287686
10. (1R,2S)-1-hydroxybutane-1,2,4-tricarboxylate = (Z)-but-1-ene-1,2,4-tricarboxylate + H2O
   enzyme: methanogen homoaconitase (EC 4.2.1.114); homoaconitate hydratase (EC 4.2.1.36) [Saccharomyces cerevisiae S288C LYS4]
   note: second step of two-step reaction (see R09720, R03444+R04371); Requires a |FRAME: CPD-7| for activity. In contrast to EC 4.2.1.36, |FRAME: ENZRXN-7008|, this enzyme can catalyze both the dehydration of |FRAME: HOMO-CIT| to form |FRAME: HOMO-CIS-ACONITATE| and the subsequent hydration reaction that forms |FRAME: HOMO-I-CIT|. In addition to |FRAME: HOMO-CIS-ACONITATE|, the enzyme can also catalyze the hydration of the physiological substrates |FRAME: CPD-152| and |FRAME: CPD-301| as well as the non-physiological substrate |FRAME: CPD-10749|. |FRAME: CIS-ACONITATE|, |FRAME: THREO-DS-ISO-CITRATE| and |FRAME: CPD-10745| cannot act as substrates, and |FRAME: CPD-150| and |FRAME: CPD-149| act as inhibitors of the enzyme |CITS: [18765671]|.; natural substrates
   ids: KEGG R04371; MetaCyc HOMOACONITATE-HYDRATASE-RXN; SABIO-RK 4067; BRENDA BR416
11. (1R,2S)-1-hydroxybutane-1,2,4-tricarboxylate + NAD+ = 2-oxoadipate + CO2 + NADH + H+
   enzyme: isocitrate-homoisocitrate dehydrogenase (EC 1.1.1.286); isocitrate dehydrogenase (NADP+) (EC 1.1.1.42) [Homo sapiens IDH1, IDH2; Mus musculus Idh1, Idh2; Saccharomyces cerevisiae S288C IDP2, IDP3, IDP1; Escherichia coli K-12 icd; Arabidopsis thaliana CICDH, At5g14590, ICDH; Bacillus subtilis subsp. subtilis str. 168 icd]; homoisocitrate dehydrogenase (EC 1.1.1.87) [Saccharomyces cerevisiae S288C LYS12]
   note: two-step reaction (see R04862+R01936), reversible; natural substrates
   ids: KEGG R01934; MetaCyc RXN-7970; SABIO-RK 1988; BRENDA BR48021
12. succinyl-CoA + (S)-2,3,4,5-tetrahydropyridine-2,6-dicarboxylate + H2O = CoA + N-succinyl-L-2-amino-6-oxoheptanedioate
   enzyme: 2,3,4,5-tetrahydropyridine-2,6-dicarboxylate N-succinyltransferase (EC 2.3.1.117) [Escherichia coli K-12 dapD]
   note: natural substrates
   ids: KEGG R04365; MetaCyc TETHYDPICSUCC-RXN; BRENDA BR43980,BS456718
13. 2,3,4,5-Tetrahydrodipicolinate + Acetyl-CoA + H2O <=> N-Acetyl-L-2-amino-6-oxopimelate + CoA
   enzyme:  (EC 2.3.1); tetrahydrodipicolinate N-acetyltransferase (EC 2.3.1.89) [Bacillus subtilis subsp. subtilis str. 168 dapH]
   note: natural substrates
   ids: KEGG R04364; MetaCyc 2.3.1.89-RXN; BRENDA BR44091
14. acetyl-CoA + H2O + 2-oxoglutarate = (2R)-2-hydroxybutane-1,2,4-tricarboxylate + CoA
   enzyme: homocitrate synthase (EC 2.3.3.14) [Saccharomyces cerevisiae S288C LYS20, LYS21]
   note: natural substrates
   ids: KEGG R00271; MetaCyc HOMOCITRATE-SYNTHASE-RXN; SABIO-RK 532; BRENDA BR44122,BS321812
15. N-succinyl-L-2,6-diaminoheptanedioate + 2-oxoglutarate = N-succinyl-L-2-amino-6-oxoheptanedioate + L-glutamate
   enzyme: succinyldiaminopimelate transaminase (EC 2.6.1.17) [Escherichia coli K-12 argD]
   note: natural substrates
   ids: KEGG R04475; MetaCyc SUCCINYLDIAMINOPIMTRANS-RXN; BRENDA BR47417
16. L-2-aminoadipate + 2-oxoglutarate = 2-oxoadipate + L-glutamate
   enzyme: aspartate transaminase (EC 2.6.1.1) [Homo sapiens GOT1L1, GOT1, GOT2; Mus musculus Got1l1, Got1, Got2; Saccharomyces cerevisiae S288C AAT2, AAT1; Escherichia coli K-12 aspC; Arabidopsis thaliana ASP1, ASP2, ASP3, ASP4, ASP5, PAT; Bacillus subtilis subsp. subtilis str. 168 aspB, yhdR]; 2-aminoadipate transaminase (EC 2.6.1.39) [Homo sapiens AADAT; Mus musculus Aadat; Saccharomyces cerevisiae S288C ARO8]; aromatic-amino-acid transaminase (EC 2.6.1.57) [Saccharomyces cerevisiae S288C ARO8, ARO9; Escherichia coli K-12 tyrB]; kynurenine-oxoglutarate transaminase (EC 2.6.1.7) [Homo sapiens AADAT, GOT2, KYAT1, KYAT3; Mus musculus Aadat, Got2, Kyat1, Kyat3; Saccharomyces cerevisiae S288C ARO9, BNA3]
   note: natural substrates
   ids: KEGG R01939; MetaCyc 2-AMINOADIPATE-AMINOTRANSFERASE-RXN; SABIO-RK 1992; BRENDA BR47689,BS356308
17. L-2-Aminoadipate + ATP <=> L-2-Aminoadipate adenylate + Diphosphate
   enzyme: L-2-aminoadipate reductase (EC 1.2.1.95) [Saccharomyces cerevisiae S288C LYS2]
   note: The first step of three-step reaction (R03098+R04863+R04390)   For reverse direction, one-step reaction (see R03103); natural substrates
   ids: KEGG R03098; SABIO-RK 2938
18. ATP + L-aspartate = ADP + 4-phospho-L-aspartate
   enzyme: aspartate kinase (EC 2.7.2.4) [Saccharomyces cerevisiae S288C HOM3; Escherichia coli K-12 thrA, metL, lysC; Arabidopsis thaliana AK1, AK2, AK3, AKHSDH1, AKHSDH2; Bacillus subtilis subsp. subtilis str. 168 dapG, lysC, yclM]
   note: natural substrates
   ids: KEGG R00480; MetaCyc ASPARTATEKIN-RXN; SABIO-RK 912; BRENDA BR47827
19. (R)-2-hydroxybutane-1,2,4-tricarboxylate = (Z)-but-1-ene-1,2,4-tricarboxylate + H2O
   enzyme:  (EC 4.2.1); methanogen homoaconitase (EC 4.2.1.114); homoaconitate hydratase (EC 4.2.1.36) [Saccharomyces cerevisiae S288C LYS4]; no enzyme assigned
   note: first step of two-step reaction (see R09720, R03444+R04371); natural substrates
   ids: KEGG R03444; MetaCyc RXN3O-1983; SABIO-RK 3238; BRENDA BR49014,BS1972
20. N6-Acetyl-LL-2,6-diaminoheptanedioate + 2-Oxoglutarate <=> N-Acetyl-L-2-amino-6-oxopimelate + L-Glutamate
   enzyme:  (EC 2.6.1); no enzyme assigned
   note: natural substrates
   ids: KEGG R04467; MetaCyc RXN-4822
21. ATP + UDP-N-acetylmuramoyl-L-alanyl-gamma-D-glutamyl-meso-2,6-diaminopimelate + D-Alanyl-D-alanine <=> ADP + Orthophosphate + UDP-N-acetylmuramoyl-L-alanyl-D-glutamyl-6-carboxy-L-lysyl-D-alanyl-D-alanine
   enzyme: UDP-N-acetylmuramoyl-tripeptide-D-alanyl-D-alanine ligase (EC 6.3.2.10) [Escherichia coli K-12 murF; Bacillus subtilis subsp. subtilis str. 168 murF]
   note: natural substrates
   ids: KEGG R04617; MetaCyc UDP-NACMURALGLDAPAALIG-RXN; SABIO-RK 4284
22. L-2-Amino-6-oxoheptanedioate <=> 2,3,4,5-Tetrahydrodipicolinate + H2O
   enzyme:  (EC SPONTANEOUS); spontaneous reaction (EC 0.0.0.0);  (EC 3.5.99)
   note: non-enzymatic; natural substrates
   ids: KEGG R04336; MetaCyc RXN-4821; BRENDA BR52889
23. LL-2,6-diaminoheptanedioate = meso-diaminoheptanedioate
   enzyme: amino-acid racemase (EC 5.1.1.10) [Escherichia coli K-12 ygeA; Bacillus subtilis subsp. subtilis str. 168 racX]; diaminopimelate epimerase (EC 5.1.1.7) [Escherichia coli K-12 dapF; Arabidopsis thaliana DAPF; Bacillus subtilis subsp. subtilis str. 168 dapF]
   note: natural substrates
   ids: KEGG R02735; MetaCyc DIAMINOPIMEPIM-RXN; SABIO-RK 2622; BRENDA BR175
24. LL-2,6-diaminoheptanedioate + 2-oxoglutarate = (S)-2,3,4,5-tetrahydropyridine-2,6-dicarboxylate + L-glutamate + H2O
   enzyme: LL-diaminopimelate aminotransferase (EC 2.6.1.83) [Arabidopsis thaliana DAP]
   note: natural substrates
   ids: KEGG R07613; MetaCyc RXN-7737; SABIO-RK 12290; BRENDA BR48748,BS424856
25. L-aspartate 4-semialdehyde + phosphate + NADP+ = L-4-aspartyl phosphate + NADPH + H+
   enzyme: aspartate-semialdehyde dehydrogenase (EC 1.2.1.11) [Saccharomyces cerevisiae S288C HOM2; Escherichia coli K-12 asd; Bacillus subtilis subsp. subtilis str. 168 asd]
   note: natural substrates
   ids: KEGG R02291; MetaCyc ASPARTATE-SEMIALDEHYDE-DEHYDROGENASE-RXN; SABIO-RK 2255; BRENDA BR36772
26. L-2-Aminoadipate adenylate + Holo-Lys2 <=> alpha-Aminoadipoyl-S-acyl enzyme + AMP
   enzyme: L-2-aminoadipate reductase (EC 1.2.1.95) [Saccharomyces cerevisiae S288C LYS2]
   note: The second step of three-step reaction (R03098 + R04863 + R04390)   For reverse direction, one-step reaction (see R03103); natural substrates, generic, protein
   ids: KEGG R04863
27. (S)-2,3,4,5-tetrahydropyridine-2,6-dicarboxylate + NADP+ + H2O = (2S,4S)-4-hydroxy-2,3,4,5-tetrahydrodipicolinate + NADPH + H+
   enzyme: 4-hydroxy-tetrahydrodipicolinate reductase (EC 1.17.1.8) [Escherichia coli K-12 dapB; Arabidopsis thaliana DAPB1, DAPB2; Bacillus subtilis subsp. subtilis str. 168 dapB]
   note: NAD+ (see R04198); Studies of the enzyme from the bacterium |FRAME: TAX-562| have shown that the enzyme accepts |FRAME: CPD-14443| and not |FRAME: 2-3-DIHYDRODIPICOLINATE| as originally thought |CITS: [20503968]|.; natural substrates
   ids: KEGG R04199; MetaCyc RXN-14014; BRENDA BR36807
28. (S)-2,3,4,5-tetrahydropyridine-2,6-dicarboxylate + NAD+ + H2O = (2S,4S)-4-hydroxy-2,3,4,5-tetrahydrodipicolinate + NADH + H+
   enzyme: 4-hydroxy-tetrahydrodipicolinate reductase (EC 1.17.1.8) [Escherichia coli K-12 dapB; Arabidopsis thaliana DAPB1, DAPB2; Bacillus subtilis subsp. subtilis str. 168 dapB]
   note: NADP+ (see R04199); Studies of the enzyme from the bacterium |FRAME: TAX-562| have shown that the enzyme accepts |FRAME: CPD-14443| and not |FRAME: 2-3-DIHYDRODIPICOLINATE| as originally thought |CITS: [20503968]|.; natural substrates
   ids: KEGG R04198; MetaCyc RXN-14014_WOP; BRENDA BR36807_WOP
29. alpha-Aminoadipoyl-S-acyl enzyme + NADPH + H+ <=> L-2-Aminoadipate 6-semialdehyde + Holo-Lys2 + NADP+
   enzyme: L-2-aminoadipate reductase (EC 1.2.1.95) [Saccharomyces cerevisiae S288C LYS2]
   note: The last step of three step reaction (R03098 + R04863 + R04390)   For reverse direction, one-step reaction (see R03103); natural substrates, generic, protein
   ids: KEGG R04390
Gene names in square brackets are Swiss-Prot proteins with that EC number.

Pathway: Lysine biosynthesis (KEGG pathway; reactions matched in BKMS-react)